Estrone
Salmo salar, Comparative Toxicogenomics Database, MeSH D004970

Estrone binds to protein:
- ESR1 (PMID 11944962)
